N-acetylserotonin
Oryzias latipes, Comparative Toxicogenomics Database, MeSH C006389

Effects on cell and tissue processes:
- [bisphenol A affects serotonin metabolic process] which results in decreased abundance of N-acetylserotonin, in Ovary (PMID 37581432)
